ditrans,polycis-undecaprenyl-diphosphate synthase [(2E,6E)-farnesyl-diphosphate specific]
Rhea reaction RHEA:27551

Enzyme classification: EC 2.5.1.31, ditrans,polycis-undecaprenyl-diphosphate synthase [(2E,6E)-farnesyl-diphosphate specific]
Equation: 8 isopentenyl diphosphate + (2E,6E)-farnesyl diphosphate = di-trans,octa-cis-undecaprenyl diphosphate + 8 diphosphate
Left side:
- 8 x isopentenyl diphosphate [isopentenyl diphosphate(3−)]: CHEBI:128769; formula C5H9O7P2, charge -3; SMILES C=C(C)CCOP(=O)([O-])OP(=O)([O-])[O-]
- (2E,6E)-farnesyl diphosphate [2-trans,6-trans-farnesyl diphosphate(3−)]: CHEBI:175763; formula C15H25O7P2, charge -3; SMILES CC(C)=CCC/C(C)=C/CC/C(C)=C/COP(=O)([O-])OP(=O)([O-])[O-]
Right side:
- di-trans,octa-cis-undecaprenyl diphosphate [ditrans,polycis-undecaprenyl diphosphate(3−)]: CHEBI:58405; formula C55H89O7P2, charge -3; SMILES CC(C)=CCC/C(C)=C/CC/C(C)=C/CC/C(C)=C\CC/C(C)=C\CC/C(C)=C\CC/C(C)=C\CC/C(C)=C\CC/C(C)=C\CC/C(C)=C\CC/C(C)=C\COP(=O)([O-])OP(=O)([O-])[O-]
- 8 x diphosphate [diphosphate(3−)]: CHEBI:33019; formula HO7P2, charge -3; SMILES O=P([O-])([O-])OP(=O)([O-])O
Reaction SMILES (left to right): C=C(C)CCOP(=O)([O-])OP(=O)([O-])[O-].C=C(C)CCOP(=O)([O-])OP(=O)([O-])[O-].C=C(C)CCOP(=O)([O-])OP(=O)([O-])[O-].C=C(C)CCOP(=O)([O-])OP(=O)([O-])[O-].C=C(C)CCOP(=O)([O-])OP(=O)([O-])[O-].C=C(C)CCOP(=O)([O-])OP(=O)([O-])[O-].C=C(C)CCOP(=O)([O-])OP(=O)([O-])[O-].C=C(C)CCOP(=O)([O-])OP(=O)([O-])[O-].CC(C)=CCC/C(C)=C/CC/C(C)=C/COP(=O)([O-])OP(=O)([O-])[O-]>>CC(C)=CCC/C(C)=C/CC/C(C)=C/CC/C(C)=C\CC/C(C)=C\CC/C(C)=C\CC/C(C)=C\CC/C(C)=C\CC/C(C)=C\CC/C(C)=C\CC/C(C)=C\COP(=O)([O-])OP(=O)([O-])[O-].O=P([O-])([O-])OP(=O)([O-])O.O=P([O-])([O-])OP(=O)([O-])O.O=P([O-])([O-])OP(=O)([O-])O.O=P([O-])([O-])OP(=O)([O-])O.O=P([O-])([O-])OP(=O)([O-])O.O=P([O-])([O-])OP(=O)([O-])O.O=P([O-])([O-])OP(=O)([O-])O.O=P([O-])([O-])OP(=O)([O-])O
Status: approved, chemically balanced.
Gene Ontology function: GO:0008834 ditrans,polycis-undecaprenyl-diphosphate synthase [(2E,6E)-farnesyl-diphosphate specific] activity
Cross-references: EcoCyc RXN-8999; MetaCyc RXN-8999; KEGG R06447

Enzymes curated in Swiss-Prot (43 proteins, 43 organisms):
- Giardia intestinalis (strain ATCC 50803 / WB clone C6) (Giardia lamblia): UPPS, Di-trans,poly-cis-undecaprenyl-diphosphate synthase (A8B1Z2; experimental; PMID:20308470, PMID:28842490)
- Micrococcus luteus (Micrococcus lysodeikticus): uppS, Ditrans,polycis-undecaprenyl-diphosphate synthase ((2E,6E)-farnesyl-diphosphate specific) (O82827; experimental; PMID:9677368)
- Acinetobacter baylyi (strain ATCC 33305 / BD413 / ADP1): uppS, Ditrans,polycis-undecaprenyl-diphosphate synthase ((2E,6E)-farnesyl-diphosphate specific) (Q6FCH1; by sequence model)
- Aliivibrio fischeri (strain ATCC 700601 / ES114) (Vibrio fischeri): uppS, Ditrans,polycis-undecaprenyl-diphosphate synthase ((2E,6E)-farnesyl-diphosphate specific) (Q5E3E3; by sequence model)
- Blochmanniella floridana: uppS, Ditrans,polycis-undecaprenyl-diphosphate synthase ((2E,6E)-farnesyl-diphosphate specific) (Q7VRE1; by sequence model)
- Buchnera aphidicola subsp. Acyrthosiphon pisum (strain APS) (Acyrthosiphon pisum symbiotic bacterium): uppS, Ditrans,polycis-undecaprenyl-diphosphate synthase ((2E,6E)-farnesyl-diphosphate specific) (P57330; by sequence model)
- Buchnera aphidicola subsp. Baizongia pistaciae (strain Bp): uppS, Ditrans,polycis-undecaprenyl-diphosphate synthase ((2E,6E)-farnesyl-diphosphate specific) (Q89AP0; by sequence model)
- Buchnera aphidicola subsp. Schizaphis graminum (strain Sg): uppS, Ditrans,polycis-undecaprenyl-diphosphate synthase ((2E,6E)-farnesyl-diphosphate specific) (Q8K9S6; by sequence model)
- Coxiella burnetii (strain RSA 493 / Nine Mile phase I): uppS, Ditrans,polycis-undecaprenyl-diphosphate synthase ((2E,6E)-farnesyl-diphosphate specific) (Q83BV5; by sequence model)
- Escherichia coli (strain K12): ispU, Ditrans,polycis-undecaprenyl-diphosphate synthase ((2E,6E)-farnesyl-diphosphate specific) (P60472)
- Escherichia coli O157:H7: uppS, Ditrans,polycis-undecaprenyl-diphosphate synthase ((2E,6E)-farnesyl-diphosphate specific) (P60474; by sequence model)
- Escherichia coli O6:H1 (strain CFT073 / ATCC 700928 / UPEC): uppS, Ditrans,polycis-undecaprenyl-diphosphate synthase ((2E,6E)-farnesyl-diphosphate specific) (P60473; by sequence model)
- Francisella tularensis subsp. tularensis (strain SCHU S4 / Schu 4): uppS, Ditrans,polycis-undecaprenyl-diphosphate synthase ((2E,6E)-farnesyl-diphosphate specific) (Q5NHX6; by sequence model)
- Haemophilus ducreyi (strain 35000HP / ATCC 700724): uppS, Ditrans,polycis-undecaprenyl-diphosphate synthase ((2E,6E)-farnesyl-diphosphate specific) (Q7VM20; by sequence model)
- Haemophilus influenzae (strain ATCC 51907 / DSM 11121 / KW20 / Rd): uppS, Ditrans,polycis-undecaprenyl-diphosphate synthase ((2E,6E)-farnesyl-diphosphate specific) (P44938; by sequence model)
- Lactiplantibacillus plantarum (strain ATCC BAA-793 / NCIMB 8826 / WCFS1) (Lactobacillus plantarum): uppS, Ditrans,polycis-undecaprenyl-diphosphate synthase ((2E,6E)-farnesyl-diphosphate specific) (Q88VJ8)
- Legionella pneumophila (strain Lens): uppS, Ditrans,polycis-undecaprenyl-diphosphate synthase ((2E,6E)-farnesyl-diphosphate specific) (Q5WZ40; by sequence model)
- Legionella pneumophila (strain Paris): uppS, Ditrans,polycis-undecaprenyl-diphosphate synthase ((2E,6E)-farnesyl-diphosphate specific) (Q5X7N9; by sequence model)
- Legionella pneumophila subsp. pneumophila (strain Philadelphia 1 / ATCC 33152 / DSM 7513): uppS, Ditrans,polycis-undecaprenyl-diphosphate synthase ((2E,6E)-farnesyl-diphosphate specific) (Q5ZY69; by sequence model)
- Pasteurella multocida (strain Pm70): uppS, Ditrans,polycis-undecaprenyl-diphosphate synthase ((2E,6E)-farnesyl-diphosphate specific) (Q9CJL4; by sequence model)
- Pectobacterium atrosepticum (strain SCRI 1043 / ATCC BAA-672) (Erwinia carotovora subsp. atroseptica): uppS, Ditrans,polycis-undecaprenyl-diphosphate synthase ((2E,6E)-farnesyl-diphosphate specific) (Q6D8D8; by sequence model)
- Photobacterium profundum (strain SS9): uppS, Ditrans,polycis-undecaprenyl-diphosphate synthase ((2E,6E)-farnesyl-diphosphate specific) (Q6LN28; by sequence model)
- Photorhabdus laumondii subsp. laumondii (strain DSM 15139 / CIP 105565 / TT01) (Photorhabdus luminescens subsp. laumondii): uppS, Ditrans,polycis-undecaprenyl-diphosphate synthase ((2E,6E)-farnesyl-diphosphate specific) (Q7N8P2; by sequence model)
- Pseudomonas aeruginosa (strain ATCC 15692 / DSM 22644 / CIP 104116 / JCM 14847 / LMG 12228 / 1C / PRS 101 / PAO1): uppS, Ditrans,polycis-undecaprenyl-diphosphate synthase ((2E,6E)-farnesyl-diphosphate specific) (Q9HXY2; by sequence model)
- Pseudomonas putida (strain ATCC 47054 / DSM 6125 / CFBP 8728 / NCIMB 11950 / KT2440): uppS, Ditrans,polycis-undecaprenyl-diphosphate synthase ((2E,6E)-farnesyl-diphosphate specific) (Q88MH6; by sequence model)
- Pseudomonas syringae pv. tomato (strain ATCC BAA-871 / DC3000): uppS, Ditrans,polycis-undecaprenyl-diphosphate synthase ((2E,6E)-farnesyl-diphosphate specific) (Q886N9; by sequence model)
- Salmonella paratyphi A (strain ATCC 9150 / SARB42): uppS, Ditrans,polycis-undecaprenyl-diphosphate synthase ((2E,6E)-farnesyl-diphosphate specific) (Q5PD68; by sequence model)
- Salmonella typhi: uppS, Ditrans,polycis-undecaprenyl-diphosphate synthase ((2E,6E)-farnesyl-diphosphate specific) (Q8Z9A5; by sequence model)
- Salmonella typhimurium (strain LT2 / SGSC1412 / ATCC 700720): uppS, Ditrans,polycis-undecaprenyl-diphosphate synthase ((2E,6E)-farnesyl-diphosphate specific) (Q8ZRP2; by sequence model)
- Shewanella oneidensis (strain ATCC 700550 / JCM 31522 / CIP 106686 / LMG 19005 / NCIMB 14063 / MR-1): uppS, Ditrans,polycis-undecaprenyl-diphosphate synthase ((2E,6E)-farnesyl-diphosphate specific) (Q8EGH1; by sequence model)
- Shigella flexneri: uppS, Ditrans,polycis-undecaprenyl-diphosphate synthase ((2E,6E)-farnesyl-diphosphate specific) (P60475; by sequence model)
- Vibrio cholerae serotype O1 (strain ATCC 39315 / El Tor Inaba N16961): uppS, Ditrans,polycis-undecaprenyl-diphosphate synthase ((2E,6E)-farnesyl-diphosphate specific) (Q9KPV6; by sequence model)
- Vibrio parahaemolyticus serotype O3:K6 (strain RIMD 2210633): uppS, Ditrans,polycis-undecaprenyl-diphosphate synthase ((2E,6E)-farnesyl-diphosphate specific) (Q87ME1; by sequence model)
- Vibrio vulnificus (strain CMCP6): uppS, Ditrans,polycis-undecaprenyl-diphosphate synthase ((2E,6E)-farnesyl-diphosphate specific) (Q8DBF7; by sequence model)
- Vibrio vulnificus (strain YJ016): uppS, Ditrans,polycis-undecaprenyl-diphosphate synthase ((2E,6E)-farnesyl-diphosphate specific) (Q7MIG4; by sequence model)
- Wigglesworthia glossinidia brevipalpis: uppS, Ditrans,polycis-undecaprenyl-diphosphate synthase ((2E,6E)-farnesyl-diphosphate specific) (Q8D2G7; by sequence model)
- Xanthomonas campestris pv. campestris (strain ATCC 33913 / DSM 3586 / NCPPB 528 / LMG 568 / P 25): uppS, Ditrans,polycis-undecaprenyl-diphosphate synthase ((2E,6E)-farnesyl-diphosphate specific) (Q8PAV7; by sequence model)
- Xanthomonas citri pv. citri (strain 306): uppS, Ditrans,polycis-undecaprenyl-diphosphate synthase ((2E,6E)-farnesyl-diphosphate specific) (Q8PMK9; by sequence model)
- Xanthomonas oryzae pv. oryzae (strain KACC10331 / KXO85): uppS, Ditrans,polycis-undecaprenyl-diphosphate synthase ((2E,6E)-farnesyl-diphosphate specific) (Q5H1E5; by sequence model)
- Xylella fastidiosa (strain 9a5c): uppS, Ditrans,polycis-undecaprenyl-diphosphate synthase ((2E,6E)-farnesyl-diphosphate specific) (Q9PEH8; by sequence model)
- Xylella fastidiosa (strain Temecula1 / ATCC 700964): uppS, Ditrans,polycis-undecaprenyl-diphosphate synthase ((2E,6E)-farnesyl-diphosphate specific) (Q87EH7; by sequence model)
- Yersinia pestis: uppS, Ditrans,polycis-undecaprenyl-diphosphate synthase ((2E,6E)-farnesyl-diphosphate specific) (Q8ZH61; by sequence model)
- Yersinia pseudotuberculosis serotype I (strain IP32953): uppS, Ditrans,polycis-undecaprenyl-diphosphate synthase ((2E,6E)-farnesyl-diphosphate specific) (Q667J4; by sequence model)

Literature: PMID:28842490, PMID:9677368, PMID:11581264, PMID:21572394, PMID:6712246, PMID:11287651
